puerarin + 3-dehydro-D-glucose = 3''-dehydropuerarin + D-glucose
Rhea reaction RHEA:78831

Left side:
- puerarin [puerarin(1−)]: CHEBI:229573; formula C21H19O9, charge -1; SMILES O=c1c(-c2ccc(O)cc2)coc2c([C@@H]3O[C@H](CO)[C@@H](O)[C@H](O)[C@H]3O)c([O-])ccc12
- 3-dehydro-D-glucose: CHEBI:55402; formula C6H10O6, charge 0; SMILES O=C1[C@@H](O)C(O)O[C@H](CO)[C@H]1O
Right side:
- 3''-dehydropuerarin [3''-oxopuerarin(1−)]: CHEBI:229571; formula C21H17O9, charge -1; SMILES O=C1[C@@H](O)[C@H](c2c([O-])ccc3c(=O)c(-c4ccc(O)cc4)coc23)O[C@H](CO)[C@H]1O
- D-glucose [D-glucopyranose]: CHEBI:4167; formula C6H12O6, charge 0; SMILES OC[C@H]1OC(O)[C@H](O)[C@@H](O)[C@@H]1O
Reaction SMILES (left to right): O=C1C(C2=CC=C(O)C=C2)=COC2=C1C=CC([O-])=C2[C@@H]1O[C@H](CO)[C@@H](O)[C@H](O)[C@H]1O.O=C1[C@@H](O)C(O)O[C@H](CO)[C@H]1O>>O=C1C(C2=CC=C(O)C=C2)=COC2=C1C=CC([O-])=C2[C@@H]1O[C@H](CO)[C@@H](O)C(=O)[C@H]1O.OC[C@H]1OC(O)[C@H](O)[C@@H](O)[C@@H]1O
Status: approved, chemically balanced.
Cross-references: MetaCyc RXN-23265

Literature: PMID:32385077
